MNXR165196: reaction in the MetaNetX namespace

Reaction: propionate 3-nitronate = 3-nitropropanoate
Mass and charge balanced.
Compounds:
- propionate 3-nitronate (MNXM1108028; chebi:136067), C3H4NO4, charge -1, SMILES O=C([O-])CC=[N+]([O-])O
- 3-nitropropanoate (MNXM1364455; chebi:59899), C3H4NO4, charge -1, SMILES O=C([O-])CC[N+](=O)[O-]

The same reaction in each source database:
- MetaCyc RXN-20989: 3-aci-nitropropanoate <=> 3-nitropropanoate
